Organism: Saccharomyces cerevisiae S288C
EC: 1.1.1.41
Location: Mitochondrion
General function: Involved in magnesium ion binding
Specific function: Performs an essential role in the oxidative function of the citric acid cycle. Also binds RNA; specifically to the 5'- untranslated leaders of mitochondrial mRNAs

Pathways:
Citrate cycle (TCA cycle) (ec00020)

Metabolites:
Isocitric acid; NAD; NADH; Oxoglutaric acid; Carbon dioxide

Gene Ontology:
Component: organelle; membrane-bounded organelle; intracellular membrane-bounded organelle; mitochondrion
Function: isocitrate dehydrogenase activity; binding; isocitrate dehydrogenase (NAD+) activity; nucleotide binding; NAD or NADH binding; ion binding; cation binding; metal ion binding; oxidoreductase activity; magnesium ion binding; oxidoreductase activity, acting on CH-OH group of donors; oxidoreductase activity, acting on the CH-OH group of donors, NAD or NADP as acceptor; catalytic activity
Process: metabolic process; tricarboxylic acid cycle; cellular metabolic process; oxidation reduction; cofactor metabolic process; coenzyme metabolic process; acetyl-CoA metabolic process; acetyl-CoA catabolic process

References:
PMID 1644826, PMID 9169873, PMID 2198251, PMID 7505425, PMID 14562106

Protein: Isocitrate dehydrogenase [NAD] subunit 1, mitochondrial (IDH1, YNL037C, UniProt P28834); also called Isocitric dehydrogenase, NAD(+)-specific ICDH